MNXR133126: glyceraldehyde-3-phosphate dehydrogenase (phosphorylating)

Reaction: NADH + 4-Phospho-D-erythronoyl phosphate = D-erythrose 4-phosphate + NAD(+) + phosphate
Not balanced or not checked.
Compounds:
- NADH (MNXM10; chebi:57945), C21H27N7O14P2, charge -2, SMILES NC(=O)C1=CN([C@@H]2O[C@H](COP(=O)([O-])OP(=O)([O-])OC[C@H]3O[C@@H](N4C=NC5=C4N=CN=C5N)[C@H](O)[C@@H]3O)[C@@H](O)[C@H]2O)C=CC1
- 4-Phospho-D-erythronoyl phosphate (MNXM166470; sabiorkM:21048)
- D-erythrose 4-phosphate (MNXM258; chebi:16897), C4H7O7P, charge -2, SMILES O=C[C@H](O)[C@H](O)COP(=O)([O-])[O-]
- NAD(+) (MNXM8; chebi:57540), C21H26N7O14P2, charge -1, SMILES NC(=O)C1=CC=C[N+]([C@@H]2O[C@H](COP(=O)([O-])OP(=O)([O-])OC[C@H]3O[C@@H](N4C=NC5=C4N=CN=C5N)[C@H](O)[C@@H]3O)[C@@H](O)[C@H]2O)=C1
- phosphate (MNXM9; chebi:43474), HO4P, charge -2, SMILES [H]OP(=O)([O-])[O-]
EC numbers: 1.2.1.12 (glyceraldehyde-3-phosphate dehydrogenase (phosphorylating))

The same reaction in each source database:
- SABIO-RK 7013: Phosphate + NAD+ + D-Erythrose 4-phosphate = NADH + H+ + 4-Phospho-D-erythronoyl phosphate
